ModelSEED model template for microbial. Each reaction is followed by the functional roles that bring it into a model.

H2O + Sulfite + 2 Fe+3 => Sulfate + 3 H+ + 2 Fe+2 (rxn19702; gapfilling)
NADPH + Oxidized-flavodoxins => NADP + H+ + Reduced-flavodoxins (rxn19704; gapfilling)
Luteolin + UDP-GLUCOSE <=> UDP + Luteolin 7-O-glucoside (rxn19706; gapfilling)
Flavonols + UDP-GLUCOSE <=> UDP + Flavonol-3-O-B-D-Glucosides (rxn19708; gapfilling)
FeS-Proteins + Red-FMNH2-Flavoproteins <=> 2 H+ + FeS-Proteins-Reduced + Ox-FMN-Flavoproteins (rxn19709; gapfilling)
NADH-P-OR-NOP + Ox-FMN-Flavoproteins <=> H+ + NAD-P-OR-NOP + Red-FMNH2-Flavoproteins (rxn19710; gapfilling)
FMNH2 + NAD-P-OR-NOP <=> FMN + H+ + NADH-P-OR-NOP (rxn19711; gapfilling)
ATP + Formate + Dihydrofolate <=> ADP + Phosphate + 10-Formyldihydrofolates (rxn19715; gapfilling)
H2O + Acceptor + Formyl-methanofurans <=> CO2 + 4 H+ + Donor-H2 + Methanofurans (rxn19729; gapfilling)
NADP + D-Fructose <=> NADPH + H+ + 5-Dehydro-D-fructose (rxn19732; gapfilling)
D-Fructose + Acceptor <=> 5-Dehydro-D-fructose + Donor-H2 (rxn19733; gapfilling)
H+ + D-Fructose + Protein-3-phospho-L-histidines <=> D-fructose-1-phosphate + Protein-Histidines (rxn19734; gapfilling)
5-formyl-H4SPT + Methanofurans => H+ + tetrahydrosarcinapterin + Formyl-methanofurans (rxn19735; gapfilling)
L-Fucose <=> L-Fuculose (rxn19738; gapfilling)
ATP + L-Fucose => ADP + H+ + L-Fucose 1-phosphate (rxn19739; conditional)
Acetyl-CoA + Beta-D-Galactosides <=> CoA + 6-Acetyl-Beta-D-Galactosides (rxn19743; gapfilling)
2 H2O + D-Galactosyl-12-diacyl-glycerols <=> Galactosylglycerol + 2 Carboxylates (rxn19744; gapfilling)
2 D-Galactosyl-12-diacyl-glycerols <=> ACYL1-6GALBETA1-3ACYL2GRO + MONO-BETA-D-GALACTOSYLACYLGLYCEROL (rxn19745; gapfilling)
L-Galactono-1,4-lactone + 2 Cytochromes-C-Oxidized <=> L-Ascorbate + 3 H+ + 2 Cytochromes-C-Reduced (rxn19746; gapfilling)
GUANOSINE_DIPHOSPHATE_FUCOSE + Lactotetraosylceramides <=> GDP + H+ + III2-a-Fucosyllactotetraosylceramides (rxn19748; gapfilling)
B-D-Gal-14-B-D-NAcGln-Glglycopeptides + GUANOSINE_DIPHOSPHATE_FUCOSE <=> GDP + H+ + CPD-8594 (rxn19749; gapfilling)
H2O + A-GALACTOSYLCERAMIDE <=> beta D-Galactose + Ceramides (rxn19750; gapfilling)
3-phosphoadenylylsulfate + A-GALACTOSYLCERAMIDE <=> Adenosine 3-5-bisphosphate + H+ + Sulfatide (rxn19751; gapfilling)
D-Galactose 1-phosphate + UDP-GLUCOSE <=> UDP-galactose + Glucose-1-phosphate (rxn19753; gapfilling)
5-L-GLUTAMYL-L-AMINO-ACID <=> 5-Oxoproline + L-2-AMINO-ACID (rxn19757; gapfilling)
5-L-GLUTAMYL-PEPTIDE + Amino-Acids-20 <=> 5-L-GLUTAMYL-L-AMINO-ACID + Peptides (rxn19758; gapfilling)
UDP-galactose + CPD-1100 <=> UDP + H+ + CPD-7188 (rxn19760; gapfilling)
Phosphate + Glyceraldehyde3-phosphate + NAD-P-OR-NOP <=> H+ + 1,3-Bisphospho-D-glycerate + NADH-P-OR-NOP (rxn19761; gapfilling)
Glycine + H+ + PROTEIN-LIPOYLLYSINE <=> CO2 + AMINOMETHYLDIHYDROLIPOYL-GCVH (rxn19764; gapfilling)
Tetrahydrofolate + AMINOMETHYLDIHYDROLIPOYL-GCVH <=> NH3 + 5-10-Methylenetetrahydrofolate + DIHYDROLIPOYL-GCVH (rxn19766; gapfilling)
H2O + GDP-mannose => GDP + H+ + MANNOSE (rxn19770; gapfilling)
GDP + Red-Thioredoxin => H2O + dGDP + Ox-Thioredoxin (rxn19771; gapfilling)
ATP + H2CO3 + trans-Geranyl-CoA <=> ADP + Phosphate + H+ + Isohexenyl-glutaconyl-CoA (rxn19772; gapfilling)
UDP-N-acetylglucosamine + di-trans,poly-cis-Undecaprenyl phosphate <=> UMP + Undecaprenyl diphospho N-acetyl-glucosamine (rxn19774; gapfilling)
UTP + H+ + Glucose-1-phosphate <=> PPi + UDP-GLUCOSE (rxn19777; gapfilling)
beta-D-Glucose + Ubiquinones <=> Gluconolactone + Ubiquinols (rxn19778; gapfilling)
beta-D-Glucose <=> D-Fructose (rxn19794; gapfilling)
GLCN + Acceptor <=> 2-Dehydro-D-gluconate + Donor-H2 (rxn19795; gapfilling)
GLCN + NAD-P-OR-NOP <=> H+ + 5-Dehydrogluconate + NADH-P-OR-NOP (rxn19797; gapfilling)
ATP + GLUM => ADP + H+ + D-Glucosamine phosphate (rxn19800; gapfilling)
Acetyl-CoA + GLUM <=> CoA + H+ + N-Acetyl-D-glucosamine (rxn19801; gapfilling)
beta-D-Glucose + NAD-P-OR-NOP <=> H+ + Gluconolactone + NADH-P-OR-NOP (rxn19810; gapfilling)
H2O + Glucose-1-phosphate <=> Phosphate + D-Glucose (rxn19811; gapfilling)
2 Glucose-1-phosphate <=> beta-D-Glucose + D-glucose-1,6-biphosphate (rxn19813; gapfilling)
beta-D-Glucose + Acceptor <=> Gluconolactone + Donor-H2 (rxn19815; gapfilling)
Sucrose + Acceptor <=> 3-Ketosucrose + Donor-H2 (rxn19816; gapfilling)
H2O + Glucosyl-Cermaides <=> beta-D-Glucose + Ceramides (rxn19817; gapfilling)
GLUCURONATE <=> FRUCTURONATE (rxn19820; gapfilling)
ATP + GLUCURONATE => ADP + H+ + 1-Phospho-alpha-D-glucuronate (rxn19822; conditional)
PPi + AMP + H+ + Charged-GLT-tRNAs => ATP + L-Glutamate + GLT-tRNAs (rxn19824; gapfilling)
H2O + L-Glutamate + NAD-P-OR-NOP <=> NH3 + 2-Oxoglutarate + H+ + NADH-P-OR-NOP (rxn19826; gapfilling)
2 L-Glutamate + 2 Oxidized-ferredoxins <=> 2-Oxoglutarate + L-Glutamine + 2 H+ + 2 Reduced-ferredoxins (rxn19828; gapfilling)
ATP + L-Glutamine + GLN-tRNAs <=> PPi + AMP + H+ + Charged-GLN-tRNAs (rxn19832; gapfilling)
L-Glutamine + ACYL-COA <=> CoA + H+ + CPD-427 (rxn19833; gapfilling)
2 H+ + 2 e- + Ox-Glutaredoxins <=> Red-Glutaredoxins (rxn19838; gapfilling)
Glutaryl-CoA + ETF-Oxidized <=> Glutaconyl-1-CoA + ETF-Reduced (rxn19839; gapfilling)
H+ + Glutaryl-CoA + ETF-Oxidized <=> CO2 + Crotonyl-CoA + ETF-Reduced (rxn19840; gapfilling)
NADPH + 2 H+ + Charged-GLT-tRNAs => NADP + L-Glutamate1-semialdehyde + GLT-tRNAs (rxn19846; gapfilling)
Glycerol-3-phosphate + NAD-P-OR-NOP <=> H+ + Glycerone-phosphate + NADH-P-OR-NOP (rxn19848; gapfilling)
Glycerol + Acceptor <=> Glycerone + Donor-H2 (rxn19851; gapfilling)
O2 + 1-Alkyl-sn-glycerol + TETRA-H-BIOPTERIN => H2O + 1-Hydroxyalkyl-sn-glycerol + BIOPTERIN (rxn19852; gapfilling)
ATP + Glycine + GLY-tRNAs <=> PPi + AMP + H+ + Charged-GLY-tRNAs (rxn19854; gapfilling)
H2O + Glycine + 2 Cytochromes-C-Oxidized => NH3 + Glyoxalate + 2 H+ + 2 Cytochromes-C-Reduced (rxn19856; gapfilling)
Glycine + ACYL-COA <=> CoA + H+ + CPD-426 (rxn19857; gapfilling)
GLYCOGENIN + UDP-GLUCOSE <=> UDP + H+ + GLUCOSYL-GLYCOGENIN (rxn19861; gapfilling)
Glycolate + Acceptor <=> Glyoxalate + Donor-H2 (rxn19863; gapfilling)
Phosphate + Glycogens <=> Glucose-1-phosphate + CPD0-971 (rxn19864; gapfilling)
Palmitoyl-CoA + Glycoproteins <=> H2O + CoA + N-palmitoylglycoproteins (rxn19865; gapfilling)
H2O + D-Glucosaminylphosphatidylinositol <=> 2 H+ + 1-O-(2-Amino-2-deoxy-alpha-D-glucopyranosyl)-1D-myo-inositol + L-PHOSPHATIDATE (rxn19866; gapfilling)
Phosphate + Glycogens => Glucose-1-phosphate + Maltotetraose (rxn19869; gapfilling)
ATP + Glutamine-synthases <=> PPi + Adenylyl-glutamine-synthases (rxn19873; gapfilling)
H2O + GSH + L-Selenocysteine <=> Sulfate + 3 H+ + S-Glutathionyl-L-cysteine (rxn19874; gapfilling)
Phosphate + Adenylyl-glutamine-synthases <=> ADP + Glutamine-synthases (rxn19875; gapfilling)
S + H2 <=> H+ + H2S (rxn19879; gapfilling)
ATP + L-Histidine + HIS-tRNAs <=> PPi + AMP + 2 H+ + Charged-HIS-tRNAs (rxn19894; gapfilling)
Acetyl-CoA + L-Histidine => CoA + H+ + N-acetyl-L-histidine (rxn19895; gapfilling)
Acetyl-CoA + Histones <=> CoA + Acetylated-histones (rxn19897; gapfilling)
Homocysteine + 5-Methyltetrahydropteroyltri-L-glutamate <=> L-Methionine + tetrahydropteroyl tri-L-glutamate (rxn19900; conditional)
  requires: 5-methyltetrahydropteroyltriglutamate--homocysteine methyltransferase (EC 2.1.1.14)
L-Homoserine => NH3 + 2-Oxobutyrate (rxn19903; gapfilling)
L-Homoserine + NAD-P-OR-NOP <=> H+ + L-Aspartate4-semialdehyde + NADH-P-OR-NOP (rxn19904; gapfilling)
H2O + Glyoxalate + Propionyl-CoA => CoA + H+ + 2-HYDROXYGLUTARIC_ACID (rxn19907; gapfilling)
H2 + Oxidized-ferredoxins => 2 H+ + Reduced-ferredoxins (rxn19908; gapfilling)
3 H2O + Trithionate + Acceptor <=> 3 Sulfite + Donor-H2 (rxn19910; gapfilling)
13(S)-HPODE => 12-Oxo-9(Z)-dodecenoic acid + hexanal (rxn19911; gapfilling)
2 H+ + (9Z,11E,14Z)-(13S)-hydroperoxyoctadeca-(9,11,14)-trienoate <=> H2O + 13(S)-EOD (rxn19913; gapfilling)
13-Hydroxydocosanoate + UDP-GLUCOSE <=> UDP + H+ + 13-beta-D-Glucosyloxydocosanoate (rxn19914; gapfilling)
GTP + 5-HYDROXY-L-LYSINE => GDP + H+ + 5-Phosphonooxy-L-lysine (rxn19916; gapfilling)
(S)-4-Hydroxymandelonitrile <=> HCN + p-Hydroxybenzaldehyde (rxn19917; gapfilling)
O2 + 2 trans-4-Hydroxy-L-proline => 2 H2O + 2 H+ + 2 3-Hydroxy-L-1-pyrroline-5-carboxylate (rxn19918; gapfilling)
Glycerate + NAD-P-OR-NOP <=> H+ + Hydroxypyruvate + NADH-P-OR-NOP (rxn19919; gapfilling)
3 H+ + Malonyl-CoA + strcoa + 2 NADH-P-OR-NOP <=> H2O + CoA + CO2 + Icosanoyl-CoA + 2 NAD-P-OR-NOP (rxn19921; gapfilling)
H2O + L-Isoleucine => NH3 + 2 H+ + 3MOP (rxn19922; gapfilling)
H2O + Inosine <=> HYXN + RIBOSE (rxn19932; gapfilling)
Fe+3 + Cytochromes-C-Reduced => Fe+2 + Cytochromes-C-Oxidized (rxn19937; gapfilling)
Maltodextrins <=> Maltotetraose (rxn19938; gapfilling)
Isoflavones + UDP-GLUCOSE <=> UDP + Isoflavone-7-O-B-D-glucosides (rxn19947; gapfilling)
ATP + L-Isoleucine + ILE-tRNAs <=> PPi + AMP + H+ + Charged-ILE-tRNAs (rxn19948; gapfilling)
CoA + BCAA-dehydrogenase-3MB-DH-lipoyl => Isovaleryl-CoA + BCAA-dehydrogenase-DH-lipoyl (rxn19952; gapfilling)
H2O + Isopentenyldiphosphate + NAD-P-OR-NOP <=> H+ + 1-Hydroxy-2-methyl-2-butenyl 4-diphosphate + NADH-P-OR-NOP (rxn19954; gapfilling)
3-phosphoadenylylsulfate + KERATAN <=> Adenosine 3-5-bisphosphate + KERATAN-6-SULFATE (rxn19960; gapfilling)
Acetyl-CoA + Saturated-Fatty-Acyl-CoA <=> CoA + 3-KETOACYL-COA (rxn19961; gapfilling)
NADP + alpha-D-Glucose <=> NADPH + H+ + 3-dehydro-alpha-D-glucose (rxn19990; gapfilling)
ATP + beta-D-Fructose => ADP + H+ + D-fructose-1-phosphate (rxn19991; gapfilling)
CO2 + BCAA-dehydrogenase-3MB-DH-lipoyl => H+ + 4MOP + BCAA-dehydrogenase-lipoyl (rxn19992; gapfilling)
H2O + Kynurenine => L-Alanine + H+ + Anthranilate (rxn19993; gapfilling)
NADPH + O2 + H+ + Kynurenine => H2O + NADP + 3-Hydroxykynurenine (rxn19994; gapfilling)
O2 + Kynurenate + Donor-H2 <=> 7,8-Dihydro-7,8-dihydroxykynurenate + Acceptor (rxn19996; gapfilling)
L-Cysteine + HCN <=> H+ + H2S + L-3-Cyanoalanine (rxn19997; gapfilling)
H2O + NAD + L-Amino-Acids <=> NADH + NH3 + H+ + 2-Oxo-carboxylates (rxn19998; gapfilling)
H2O + O2 + Amino-Acids-20 <=> NH3 + H2O2 + 2-Oxo-carboxylates (rxn19999; gapfilling)
ATP + L-ARABINOSE => ADP + H+ + beta-L-Arabinose 1-phosphate (rxn20000; gapfilling)
L-Arabinonate => H2O + 2-dehydro-3-deoxy-L-arabinonate (rxn20001; gapfilling)
NAD + L-ARABINOSE <=> NADH + H+ + L-Arabinono-1,4-lactone (rxn20002; gapfilling)
O2 + L-Gulonolactone => H2O2 + L-xylo-hex-3-ulono-1,4-lactone (rxn20008; gapfilling)
L-Lactate + 2 Cytochromes-C-Oxidized <=> Pyruvate + 2 H+ + 2 Cytochromes-C-Reduced (rxn20010; gapfilling)
L-Lactate + Acceptor <=> Pyruvate + Donor-H2 (rxn20011; gapfilling)
H2O + 2-Oxosuccinamate => NH3 + Oxaloacetate (rxn20013; gapfilling)
L-Pipecolate + Acceptor <=> H+ + delta1-Piperideine-6-L-carboxylate + Donor-H2 (rxn20014; gapfilling)
NAD + Threonate <=> NADH + H+ + 3-dehydro-L-threonate (rxn20017; gapfilling)
Propionyl-CoA + D-Lactate <=> Propionate + D-lactoyl-CoA (rxn20020; gapfilling)
LACT + Acceptor <=> 3-Ketolactose + Donor-H2 (rxn20021; gapfilling)
H+ + LACT + Protein-3-phospho-L-histidines <=> Lactose-6-phosphate + Protein-Histidines (rxn20022; gapfilling)
D-lactoyl-CoA <=> H2O + Acrylyl-CoA (rxn20023; gapfilling)
ATP + L-Leucine + LEU-tRNAs <=> PPi + AMP + H+ + Charged-LEU-tRNAs (rxn20029; gapfilling)
Charged-LEU-tRNAs + General-Protein-Substrates <=> L-leucyl-protein + tRNA-Holder (rxn20030; gapfilling)
Sucrose + Levan n <=> beta-D-Glucose + 6,6-kestotetraose (rxn20032; gapfilling)
2 GSH + 2,5-DCHQ <=> H+ + Cl- + Oxidized glutathione + Chloroquinol (rxn20043; gapfilling)
O2 + Chloroquinol => H+ + 5-chlorocarbonyl-4-hydroxy-penta-2,4-dienate (rxn20044; gapfilling)
ATP + CoA + Linolenate => PPi + AMP + alpha-Linolenoyl-CoA (rxn20045; gapfilling)
H2O + Triacylglycerols <=> 1,2-Diacyl-sn-glycerol + Carboxylates (rxn20047; gapfilling)
H2O + Tributyrin <=> H+ + Butyrate + 1,2-dibutyrin (rxn20048; gapfilling)
ACYL-COA + ETF-Oxidized <=> D2-ENOYL-COA + ETF-Reduced (rxn20050; gapfilling)
H2O + 2 NAD + Long-chain-alcohols <=> 2 NADH + 3 H+ + Long-Chain-Carboxylates (rxn20051; gapfilling)
O2 + Long-chain-alcohols <=> H2O2 + Long-Chain-Aldehydes (rxn20052; gapfilling)
H2O + NAD + Long-Chain-Aldehydes <=> NADH + 2 H+ + Long-Chain-Carboxylates (rxn20053; gapfilling)
NADP + CoA + Long-Chain-Aldehydes <=> NADPH + H+ + Fatty-Acyl-CoA (rxn20054; gapfilling)
Acetyl-CoA + L-Lysine => CoA + H+ + N6-acetyl-L-lysine (rxn20056; gapfilling)
ATP + L-Lysine + LYS-tRNAs <=> PPi + AMP + H+ + Charged-LYS-tRNAs (rxn20058; gapfilling)
NAD + L-Lysine => NADH + NH3 + 2 H+ + delta1-Piperideine-6-L-carboxylate (rxn20059; gapfilling)
L-Lysine + Acetylphosphate <=> Phosphate + H+ + N6-acetyl-L-lysine (rxn20060; gapfilling)
2-Acylglycero-Phosphocholines <=> 2-Lysophosphatidylcholines (rxn20062; gapfilling)
H2O + 2-Acylglycero-Phosphocholines <=> Glycerophosphocholine + Carboxylates (rxn20063; gapfilling)
H+ + Charged-LYS-tRNAs + L-1-PHOSPHATIDYL-GLYCEROL <=> 3-Phosphatidyl-1'-(3'-O-L-lysyl)glycerol + LYS-tRNAs (rxn20065; gapfilling)
L-Malate + Quinones <=> Oxaloacetate + Reduced-Quinones (rxn20069; gapfilling)
H2O + 3-Oxopropanoate + NAD-P-OR-NOP <=> 2 H+ + Malonate + NADH-P-OR-NOP (rxn20160; gapfilling)
H2O + Maltose => 2 beta-D-Glucose (rxn20163; gapfilling)
H2O + Maltotetraose => beta-D-Glucose + Amylotriose (rxn20164; gapfilling)
Phosphate + Maltose => beta-D-Glucose + beta-D-Glucose 1-phosphate (rxn20166; gapfilling)
NADP + D-Mannitol <=> NADPH + H+ + D-Fructose (rxn20173; gapfilling)
NAD + D-Mannitol <=> NADH + H+ + D-Fructose (rxn20174; gapfilling)
D-Mannitol + Cytochromes-C-Oxidized => 2 H+ + D-Fructose + Cytochromes-C-Reduced (rxn20175; gapfilling)
ATP + MANNOSE => ADP + H+ + D-mannose-6-phosphate (rxn20176; gapfilling)
MANNOSE <=> D-Fructose (rxn20180; gapfilling)
CoA + BCAA-dehydrogenase-2MB-DH-lipoyl => 2-Methylbutyryl-CoA + BCAA-dehydrogenase-DH-lipoyl (rxn20183; gapfilling)
H2O + methenyl-tetrahydrosarcinapterin <=> H+ + 5-formyl-H4SPT (rxn20184; gapfilling)
H2O + protein-L-glutamate-O4-methyl-ester <=> H+ + Methanol + Protein-Glutamates (rxn20185; gapfilling)
Cytochromes-B + Red-Menaquinol-8-Oxidoreductases <=> Cytochromes-B-Reduced + Ox-Menaquinone-8-Oxidoreductases (rxn20186; gapfilling)
5-Methyl-H4SPT + Oxidized-Factor-F420 <=> 5,10-Methylene-H4SPT + Reduced-Factor-F420 (rxn20187; gapfilling)
O2 + H+ + Methane + NADH-P-OR-NOP <=> H2O + Methanol + NAD-P-OR-NOP (rxn20189; gapfilling)
Tetrahydrofolate + Methylated-corrinoid-Fe-S-Proteins <=> 5-Methyltetrahydrofolate + Corrinoid-Fe-S-proteins (rxn20191; gapfilling)
5-Methyl-H4MPT + Oxidized-Factor-F420 <=> 5,10-Methylenetetrahydromethanopterin + Reduced-Factor-F420 (rxn20192; gapfilling)
ATP + L-Methionine + MET-tRNAs <=> PPi + AMP + H+ + Charged-MET-tRNAs (rxn20194; gapfilling)
10-Formyltetrahydrofolate + L-methionyl-tRNAfmet <=> H+ + Tetrahydrofolate + N-formyl-L-methionyl-tRNAfmet (rxn20195; gapfilling)
Methanol + tetrahydrosarcinapterin <=> H2O + 5-Methyl-H4SPT (rxn20196; gapfilling)
H2O + N-Methyl-L-glutamate + Acceptor <=> L-Glutamate + Formaldehyde + Donor-H2 (rxn20200; gapfilling)
CO2 + BCAA-dehydrogenase-2MB-DH-lipoyl => H+ + 3MOP + BCAA-dehydrogenase-lipoyl (rxn20203; gapfilling)
8 H+ + N2 + Reduced-nitrogen-reductases <=> 2 NH3 + H2 + Oxidized-nitrogen-reductases (rxn20205; gapfilling)
GTP + CPD-8630 <=> PPi + H+ + CPD-8631 (rxn20213; gapfilling)
H+ + 5,10-Methylene-H4SPT + Oxidized-Factor-F420 <=> methenyl-tetrahydrosarcinapterin + Reduced-Factor-F420 (rxn20214; gapfilling)
Methyl CoM + tetrahydrosarcinapterin <=> CoM + 5-Methyl-H4SPT (rxn20216; gapfilling)
D-glucose-6-phosphate <=> Inositol 3-phosphate (rxn20219; gapfilling)
NAD + L-Inositol <=> NADH + H+ + 1-Keto-D-chiro-inositol (rxn20220; gapfilling)
O2 + L-Inositol => H2O + H+ + GLUCURONATE (rxn20221; conditional)
  requires: Inositol oxygenase (EC 1.13.99.1)
1-Keto-D-chiro-inositol => H2O + DKDI (rxn20222; gapfilling)
Lauroyl-KDO2-lipid IV(A) + Myristoyl-ACPs <=> kdo2-lipid a + ACP (rxn20223; gapfilling)
KDO2-(palmitoleoyl)-lipid IVA + Myristoyl-ACPs <=> ACP + cold adapted KDO(2)-lipid (A) (rxn20225; gapfilling)
H2O + N-Acetyl-D-glucosamine <=> Acetate + GLUM (rxn20227; gapfilling)
H2O + NAD + N-acetyl-alpha-D-glucosamine <=> NADH + 2 H+ + N-Acetyl-D-glucosaminate (rxn20228; gapfilling)
O2 + Neu5Ac + Donor-H2 <=> H2O + NeuNGc + Acceptor (rxn20229; gapfilling)
H2O + Phosphoenolpyruvate + N-acetyl-beta-D-mannosamine => Phosphate + Neu5Ac (rxn20230; gapfilling)
NAD + CPD-1109 <=> NADH + H+ + CPD-154 (rxn20232; gapfilling)
ATP + CPD-1109 <=> ADP + H+ + CPD-841 (rxn20233; gapfilling)
H2O + CPD-624 <=> Phosphate + CPD-1119 (rxn20234; gapfilling)
H2O + N-formyl-L-glutamate <=> L-Glutamate + Formate (rxn20235; gapfilling)
H2O + N-sulfo-D-glucosamine => Sulfate + GLUM (rxn20237; gapfilling)
UDP-N-acetylglucosamine + Undecaprenyl-diphospho-N-acetylmuramoyl-L-alanyl-D-glutamyl-meso-2-6-diaminopimeloyl-D-alanyl-D-alanine <=> UDP + H+ + GlcNAc-(1->4)-MurNAc-pentapeptide-diphosphoundecaprenol (rxn20238; gapfilling)
NADH + H+ + Ubiquinones <=> NAD + Ubiquinols (rxn20240; gapfilling)
NADH + H+ + Menadione => NAD + Menadiol (rxn20262; gapfilling)
ATP + N-acetyl-beta-D-mannosamine => ADP + H+ + N-Acetylmannosamine 6-phosphate (rxn20272; gapfilling)
H2O + Niacin + Oxidized-cytochromes <=> 2 H+ + 6-Hydroxynicotinate + Reduced-cytochromes (rxn20273; gapfilling)
Niacin + UDP-GLUCOSE <=> UDP + N-Glucosylnicotinate (rxn20275; gapfilling)
H2O + Nicotine + Acceptor <=> (S)-6-Hydroxynicotine + Donor-H2 (rxn20276; gapfilling)
Nitrate + Reduced-cytochromes <=> Nitrite + Oxidized-cytochromes (rxn20277; gapfilling)
H2O + Nitrite + NAD-P-OR-NOP <=> 2 H+ + Nitrate + NADH-P-OR-NOP (rxn20279; gapfilling)
H2O + Nitrite + Acceptor <=> Nitrate + Donor-H2 (rxn20280; gapfilling)
H2O + Nitrous oxide + 2 Cytochromes-C-Oxidized <=> 2 H+ + 2 NO + 2 Cytochromes-C-Reduced (rxn20282; gapfilling)
H2O + 3-cyanopyridine <=> Nicotinamide (rxn20285; gapfilling)
H+ + Nitrite + Cytochromes-C-Reduced => H2O + NO + Cytochromes-C-Oxidized (rxn20286; gapfilling)
H2O + ATP + 7 H+ + N2 + 6 Reduced-flavodoxins => ADP + Phosphate + 2 NH3 + 6 Oxidized-flavodoxins (rxn20288; gapfilling)
16 H2O + 16 ATP + N2 + 8 Reduced-ferredoxins => 16 ADP + 16 Phosphate + 2 NH3 + 6 H+ + H2 + 8 Oxidized-ferredoxins (rxn20289; gapfilling)
H+ + NADH-P-OR-NOP + Quinones <=> NAD-P-OR-NOP + Reduced-Quinones (rxn20291; gapfilling)
ATP + Ribonucleoside-Diphosphates <=> ADP + Ribonucleoside-Triphosphates (rxn20458; gapfilling)
H2O + Nucleoside-Diphosphates <=> Phosphate + 2 H+ + Nucleoside-Monophosphates (rxn20462; gapfilling)
ATP + H+ + Nucleoside-Monophosphates <=> ADP + Nucleoside-Diphosphates (rxn20463; gapfilling)
Deoxy-Ribonucleosides + Nucleotides <=> Deoxy-Ribonucleoside-Monophosphates + Nucleosides (rxn20464; gapfilling)
H2O + Dinucleotide-Nucleic-Acid <=> 2 H+ + 2 Nucleoside-Monophosphates (rxn20467; gapfilling)
ATP + Nucleoside-Monophosphates <=> AMP + 5'-Phosphonucleoside 3'-diphosphate (rxn20468; gapfilling)
O2 + 2 o-Aminophenol + Acceptor <=> 2 H2O + Isophenoxazine + Donor-H2 (rxn20469; gapfilling)
O2 + 2-Octaprenyl3-methyl-6-methoxy- 1,4-benzoquinol + Donor-H2 <=> H2O + 2-Octaprenyl-3-methyl-5-hydroxy-6-methoxy-1,4-benzoquinone + Acceptor (rxn20472; gapfilling)
H2O + Benzoyl-CoA + Oxidized-ferredoxins <=> 2 H+ + 4-Hydroxybenzoyl-CoA + Reduced-ferredoxins (rxn20482; gapfilling)
D-3-HYDROXYACYL-COA <=> L-3-HYDROXYACYL-COA (rxn20483; gapfilling)
4-(4-Deoxy-alpha-D-gluc-4-enuronosyl)-D-galacturonate => 2 5-keto-4-deoxyuronate (rxn20491; gapfilling)
Ornithine + 2-Oxo-carboxylates <=> L-Glutamate5-semialdehyde + Amino-Acids-20 (rxn20494; gapfilling)
Ornithine <=> NH3 + L-Proline (rxn20495; gapfilling)
Acetone + pyruvic oxime <=> Pyruvate + Acetoxime (rxn20497; gapfilling)
kdo2-lipid iva + Palmitoleoyl-ACPs <=> ACP + KDO2-(palmitoleoyl)-lipid IVA (rxn20500; gapfilling)
Phosphate + Oxaloacetate <=> Phosphoenolpyruvate + H2CO3 (rxn20508; conditional)
  requires: Phosphoenolpyruvate carboxylase (EC 4.1.1.31)
Acetyl-CoA + Peptides <=> CoA + N-ACETYLPEPTIDE (rxn20510; gapfilling)
O2 + 2-Oxoglutarate + Protein-L-Aspartates <=> CO2 + Succinate + Peptide-3-hydroxy-L-Aspartates (rxn20511; gapfilling)
O2 + L-Ascorbate + Protein-Glycines <=> H2O + Dehydroascorbate + CPD-8528 (rxn20516; gapfilling)
L-1-PHOSPHATIDYL-GLYCEROL + MDO-D-Glucoses <=> 1,2-Diacyl-sn-glycerol + MDO-6-Glycerophospho-D-Glucoses (rxn20524; gapfilling)
H2O + L-1-PHOSPHATIDYL-GLYCEROL-P <=> Phosphate + L-1-PHOSPHATIDYL-GLYCEROL (rxn20526; gapfilling)
H2O + phosphatidylglycerophosphate (1-18:1(9Z), 2-16:1) <=> Phosphate + 1-18:1-2-16:0-phosphatidylglycerol (rxn20527; conditional)
  requires: Phosphatidylglycerophosphatase A (EC 3.1.3.27) OR Phosphatidylglycerophosphatase B (EC 3.1.3.27)
2 H2O + Phenylacetyl-CoA + Acceptor <=> CoA + 3 H+ + Benzoylformate + Donor-H2 (rxn20531; gapfilling)
CoA + H+ + Benzoylformate + Acceptor <=> CO2 + Benzoyl-CoA + Donor-H2 (rxn20534; gapfilling)
Aryl-Alcohol + UDP-GLUCOSE <=> UDP + Aryl-beta-D-Glucosides (rxn20535; gapfilling)
Phosphate + Phenol <=> H2O + Phenylphosphate (rxn20536; gapfilling)
ATP + L-Phenylalanine + PHE-tRNAs <=> PPi + AMP + 2 H+ + Charged-PHE-tRNAs (rxn20537; gapfilling)
O2 + L-Phenylalanine + TETRA-H-BIOPTERIN => L-Tyrosine + 4alpha-hydroxy-5,6,7,8-tetrahydrobiopterin (rxn20538; gapfilling)
H2O + Lecithin <=> H+ + Choline + L-PHOSPHATIDATE (rxn20542; gapfilling)
ATP + isocitrate-dehydrogenase <=> ADP + Iso-Cit (rxn20545; gapfilling)
Glycerol-3-phosphate + CDPDIACYLGLYCEROL <=> CMP + H+ + L-1-PHOSPHATIDYL-GLYCEROL-P (rxn20547; gapfilling)
Glycerol-3-phosphate + CDP-1,2-dipalmitoylglycerol => CMP + H+ + 1,2-dipalmitoyl-phosphatidylglycerol-phosphate (rxn20553; conditional)
  requires: CDP-diacylglycerol--glycerol-3-phosphate 3-phosphatidyltransferase (EC 2.7.8.5)
H+ + L-1-PHOSPHATIDYL-SERINE <=> CO2 + L-1-PHOSPHATIDYL-ETHANOLAMINE (rxn20567; gapfilling)
L-Serine + CDPDIACYLGLYCEROL <=> CMP + H+ + L-1-PHOSPHATIDYL-SERINE (rxn20569; gapfilling)
H2O + L-PHOSPHATIDATE <=> Phosphate + 1,2-Diacyl-sn-glycerol (rxn20571; gapfilling)
H2O + dipalmitoyl phosphatidate <=> Phosphate + 1,2-dipalmitoylglycerol (rxn20572; gapfilling)
H2O + CPD-177 <=> Phosphate + L-1-phosphatidyl-inositols (rxn20577; gapfilling)
H2O + PHOSPHATIDYL-MYO-INOSITOL-45-BISPHOSPHA <=> Phosphate + CPD-1108 (rxn20580; gapfilling)
H2O + L-1-phosphatidyl-inositols <=> CPD-1115 + Carboxylates (rxn20582; gapfilling)
H2O + Lecithin <=> 2-Acylglycero-Phosphocholines + Fatty-Acids (rxn20584; gapfilling)
H2O + 1-16:0-2-18:2-phosphatidylcholine <=> H+ + Palmitate + 1-(9Z,12Z-octadecadienoyl)-sn-glycero-3-phosphocholine (rxn20585; gapfilling)
H2O + Lecithin <=> 2-Lysophosphatidylcholines + Fatty-Acids (rxn20588; gapfilling)
H2O + Lecithin <=> H+ + Phosphocholine + 1,2-Diacyl-sn-glycerol (rxn20590; gapfilling)
4 H2O + Phosphorylase-a <=> 4 Phosphate + Phosphorylase-b (rxn20593; gapfilling)
O2 + Alkyl-acyl-gly-P-EtOH-amines + Donor-H2 <=> 2 H2O + Acceptor + Alkyl-enyl-acyl-gly-P-EtOH-amines (rxn20594; gapfilling)
H2O + 5-Phosphopolynucleotides <=> Phosphate + Polynucleotide-Holder (rxn20603; gapfilling)
Acetyl-CoA + CPD-10464 <=> CoA + CPD-10465 (rxn20604; gapfilling)
2 GSH + Ox-Glutaredoxins <=> Oxidized glutathione + Red-Glutaredoxins (rxn20612; gapfilling)
2 GSH + Protein-Disulfides <=> Oxidized glutathione + Protein-Dithiols (rxn20613; gapfilling)
O2 + Progesterone + Donor-H2 <=> H2O + 11alpha-Hydroxyprogesterone + Acceptor (rxn20614; gapfilling)
ATP + L-Proline + PRO-tRNAs <=> PPi + AMP + 2 H+ + Charged-PRO-tRNAs (rxn20616; gapfilling)
ATP + NADPH + L-Glutamate + H+ <=> NADP + ADP + Phosphate + L-Glutamate5-semialdehyde (rxn20617; conditional)
  requires: Glutamate 5-kinase (EC 2.7.2.11)
Propionyl-CoA + ETF-Oxidized <=> Acrylyl-CoA + ETF-Reduced (rxn20618; gapfilling)
H2O + Protein-L-Arginines <=> NH3 + PROTEIN-L-CITRULLINE (rxn20621; gapfilling)
H2O + O2 + Protein-L-lysine <=> NH3 + H2O2 + CPD-8649 (rxn20622; gapfilling)
H2O + Protein-tyrosine-phosphates <=> Phosphate + Protein-Tyrosines (rxn20623; gapfilling)
3-phosphoadenylylsulfate + Protein-Tyrosines <=> Adenosine 3-5-bisphosphate + H+ + Protein-tyrosine-O-sulfates (rxn20624; gapfilling)
L-Glutamate + 2-Oxo-3-hydroxy-4-phosphobutanoate <=> 2-Oxoglutarate + 4-(Phosphonooxy)-L-threonine (rxn20631; gapfilling)
CoA + Pyruvate + Oxidized-flavodoxins => CO2 + Acetyl-CoA + H+ + Reduced-flavodoxins (rxn20639; gapfilling)
O2 + Pyrogallol => 2 H+ + (2Z)-5-oxohex-2-enedioate (rxn20645; gapfilling)
L-Proline + NAD-P-OR-NOP <=> 2 H+ + 1-Pyrroline-2-carboxylate + NADH-P-OR-NOP (rxn20646; gapfilling)
L-Proline + NAD-P-OR-NOP <=> 2 H+ + 1-Pyrroline-5-carboxylate + NADH-P-OR-NOP (rxn20650; gapfilling)
CoA + Pyruvate + Oxidized-ferredoxins => CO2 + Acetyl-CoA + H+ + Reduced-ferredoxins (rxn20651; gapfilling)
H+ + 2-Oxo-carboxylates <=> CO2 + Aldehydes (rxn20652; gapfilling)
NADPH + Quinones <=> NADP + Semiquinones (rxn20657; gapfilling)
O2 + L-Aspartate + Glycerone-phosphate => 2 H2O + Phosphate + H2O2 + H+ + Quinolinate (rxn20662; gapfilling)
Acetyl-CoA + (S)-5-Amino-3-oxohexanoate <=> Acetoacetate + 3-Aminobutanoyl-CoA (rxn20665; gapfilling)
L-Methionine + 2-Oxo-carboxylates <=> 4-methylthio 2-oxobutyrate + Amino-Acids-20 (rxn20668; gapfilling)
3 H2O + 2 S <=> 4 H+ + Sulfite + H2S (rxn20671; gapfilling)
Ureidoglycolate + NAD-P-OR-NOP <=> H+ + Oxalurate + NADH-P-OR-NOP (rxn20672; gapfilling)
H+ + H2S + ETR-Quinones <=> S + ETR-Quinols (rxn20673; gapfilling)
NADH + Cu2+ => NAD + H+ + Cu(I) (rxn20675; gapfilling)
Sulfite + Trithionate + Donor-H2 <=> H2S2O3 + Acceptor (rxn20677; gapfilling)
NADPH + H+ + 1,2,3-propanetriol 1,3-dinitrate <=> NADP + Nitrite + 1-mononitroglycerin (rxn20679; gapfilling)
NADPH + 3 H+ + 2 1,2,3-propanetriol 1,2-dinitrate <=> NADP + 2 Nitrite + 2-mononitroglycerol + 1-mononitroglycerin (rxn20681; gapfilling)
1-Octanol + Acceptor <=> 1-Octanal + Donor-H2 (rxn20682; gapfilling)
H2O + 7-mercaptoheptanoic acid => 3 H+ + H2S + 7-oxoheptanoic acid (rxn20684; gapfilling)
NAD + D-threo-Isocitric acid <=> NADH + H+ + Oxalosuccinate (rxn20685; gapfilling)
H+ + 2-(sulfomethyl)thiazolidine-4-carboxylic acid + Donor-H2 <=> sulfoethylcysteine + Acceptor (rxn20686; gapfilling)
O2 + H+ + 3-Hydroxybenzoyl-CoA => CoA + Gentisate (rxn20693; gapfilling)
3 H+ + Nitrate + Cytochromes-C-Reduced => H2O + Nitrite + Cytochromes-C-Oxidized (rxn20694; gapfilling)
O2 + 2 Sulfate + 6 H+ + 2 PbS <=> 2 H2O + 2 H2S + 2 Anglesite (rxn20697; gapfilling)
Cyclohexa-1,5-dienecarbonyl-CoA + Donor-H2 <=> Cyclohex-1-ene-1-carboxyl-CoA + Acceptor (rxn20701; gapfilling)
Cyclohexane-1-carboxyl-CoA + Acceptor <=> Cyclohex-1-ene-1-carboxyl-CoA + Donor-H2 (rxn20703; gapfilling)
Glyceraldehyde3-phosphate + Oxidized-ferredoxins => 3-Phosphoglycerate + Reduced-ferredoxins (rxn20705; gapfilling)
O2 + 2,3,5-Trihydroxytoluene => H+ + 2,4,6-trioxoheptanoate (rxn20706; gapfilling)
H2O + 2,4,6-trioxoheptanoate => Acetate + H+ + Acetylpyruvate (rxn20707; gapfilling)
H2O + Adenosyl cobinamide <=> Adenosylcobyric acid + 1-Aminopropan-2-ol (rxn20710; gapfilling)
Acceptor + 4-nitrobenzyl alcohol <=> 4-nitrobenzaldehyde + Donor-H2 (rxn20712; gapfilling)
H2O + NAD + 4-nitrobenzaldehyde <=> NADH + 2 H+ + 4-Nitrobenzoic acid (rxn20713; gapfilling)
2 H+ + 4-Nitrobenzoic acid + 2 NADH-P-OR-NOP <=> H2O + 4-hydroxylaminobenzoate + 2 NAD-P-OR-NOP (rxn20714; gapfilling)
N-acetyl-beta-D-mannosamine <=> N-Acetyl-beta-D-glucosamine (rxn20718; gapfilling)
H2O + NAD + Alcohols <=> NADH + H+ + Alkyl-Hydro-Peroxides (rxn20719; gapfilling)
NADH + O2 + H+ + 5-hydroxyadamantan-2-one <=> H2O + NAD + 1-hydroxy-4-oxahomoadamantan-5-one (rxn20721; gapfilling)
NADH + O2 + H+ + 4-oxahomoadamantan-5-one <=> H2O + NAD + 1-hydroxy-4-oxahomoadamantan-5-one (rxn20723; gapfilling)
H2O + Deethylatrazine <=> H+ + Cl- + 2-hydroxy-4-isopropylamino-6-amino-s-triazine (rxn20727; gapfilling)
H+ + monomethyl proline + Demethylated-methyl-acceptors <=> L-Proline + Methylated-methyl-acceptors (rxn20731; gapfilling)
H2O + Thiocyanate <=> H+ + H2S + Cyanate (rxn20733; gapfilling)
H+ + Chloroform <=> Cl- + Dichloromethane (rxn20735; gapfilling)
H+ + Dichloromethane <=> Cl- + Methyl chloride (rxn20736; gapfilling)
ATP + CoA + 2-Oxo-delta3-4,5,5-trimethylcyclopentenylacetate => PPi + AMP + 2-Oxo-delta3-4,5,5-trimethylcyclopentenylacetyl-CoA (rxn20741; gapfilling)
NADPH + O2 + H+ + 2-Oxo-delta3-4,5,5-trimethylcyclopentenylacetyl-CoA => H2O + NADP + 5-hydroxy-3,4,4-trimethyl-delta2-pimelyl-CoA-delta-lactone (rxn20742; gapfilling)
H+ + Phenylmercury acetate <=> Acetate + Hg2+ + Benzene (rxn20744; gapfilling)
Fumarate + Menaquinols <=> Succinate + Menaquinones (rxn20745; gapfilling)
4,4a-dihydroxy-dihydro-dibenzo-p-dioxin <=> 2,2',3-Trihydroxydiphenylether (rxn20766; gapfilling)
2 O2 + 2 NO + NADH-P-OR-NOP <=> H+ + 2 Nitrate + NAD-P-OR-NOP (rxn20769; gapfilling)
FAD + 2 H+ + 2 e- <=> FADH2 (rxn20770; gapfilling)
2 e- + FeS-Proteins <=> FeS-Proteins-Reduced (rxn20771; gapfilling)
H2O + NAD + CRPB-all-trans-Retinol <=> NADH + 4 H+ + Tretin M (rxn20773; gapfilling)
Retinol + ACYL-COA <=> CoA + All-trans-Retinyl-Esters (rxn20775; gapfilling)
L-Rhamnose <=> L-Rhamnulose (rxn20777; gapfilling)
ATP + RIBOSE => ADP + H+ + ribose-5-phosphate (rxn20780; conditional)
  requires: Ribokinase (EC 2.7.1.15)
H2O + Deoxy-Ribonucleoside-Diphosphates + Ox-Thioredoxin <=> Red-Thioredoxin + Ribonucleoside-Diphosphates (rxn20781; gapfilling)
4 H+ + CDP + Oxidized-NrdH-Proteins => H2O + dCDP + Reduced-NrdH-Proteins (rxn20782; gapfilling)
2 H+ + Reduced-flavodoxins + Ribonucleoside-Triphosphates <=> H2O + Deoxy-Ribonucleoside-Triphosphates + Oxidized-flavodoxins (rxn20783; gapfilling)
H2O + NADP + RIBOSE <=> NADPH + 2 H+ + D-Ribonate (rxn20784; gapfilling)
RIBOSE <=> D-Ribulose (rxn20785; gapfilling)
ATP + Ribonucleotides <=> PPi + AMP (rxn20790; gapfilling)
ATP + L-Aspartate + O-ureidohomoserine => PPi + AMP + H+ + canavaninosuccinate (rxn20795; gapfilling)
Acetyl-CoA + UDP-4-amino-4,6-dideoxy-N-acetyl-beta-L-altrosamine => CoA + H+ + UDP-2,4-bis(acetylamino)-2,4,6-trideoxy-beta-L-altropyranose (rxn20797; gapfilling)
H2O + UDP-2,4-bis(acetylamino)-2,4,6-trideoxy-beta-L-altropyranose => UDP + H+ + 2,4-bis(acetylamino)-2,4,6-trideoxy-beta-L-altropyranose (rxn20798; gapfilling)
H2O + Phosphoenolpyruvate + 2,4-bis(acetylamino)-2,4,6-trideoxy-beta-L-altropyranose => Phosphate + Pseudaminic acid (rxn20799; gapfilling)
2-Amino-4-hydroxy-6-hydroxymethyl-7-8-dihydropteridinediphosphate + 4-(beta-D-ribofuranosyl)aminobenzene-5'-phosphate => PPi + 7,8-H2pterin-6-yl-methyl-4-(beta-D-ribofuranosyl)aminobenzene 5'-phosphate (rxn20800; gapfilling)
PRPP + 7,8-H2pterin-6-ylmethyl-l-(4-aminophenyl)-1-deoxy-D-ribitol <=> PPi + 7,8-H2pterin-6-ylmethyl-l-(4-aminophenyl)-1-deoxy-5-[1-alpha -D- ribofuranosyl 5-phosphate]-D-ribitol (rxn20803; gapfilling)
ATP + 7,8-H2pterin-6-ylmethyl-l-(4-aminophenyl)-1-deoxy-5-[1-alpha -D- ribofuranosyl 5-phosphate]-D-ribitol <=> AMP + 7,8-H2pterin-6-ylmethyl-l-(4-aminophenyl)-1-deoxy-5-[1-alpha -D- ribofuranosyl triphosphate]-D-ribitol (rxn20804; gapfilling)
(S)-2-Hydroxyglutarate + 7,8-H2pterin-6-ylmethyl-l-(4-aminophenyl)-1-deoxy-5-[1-alpha -D- ribofuranosyl triphosphate]-D-ribitol => PPi + demethylated 7,8-dihydromethanopterin (rxn20805; gapfilling)
S-Adenosyl-L-methionine + 3-oxooctanoyl-acp => H+ + 5-Methylthioadenosine + OOHL + ACP (rxn20811; gapfilling)
S-Adenosyl-L-methionine + 3-Oxohexanoyl-[acp] => H+ + 5-Methylthioadenosine + N-(3-Oxohexanoyl)homoserine lactone + ACP (rxn20812; gapfilling)
S-Adenosyl-L-methionine + Octanoyl-ACP => H+ + 5-Methylthioadenosine + ACP + AI-1-2 (Vibrio fischeri) (rxn20813; gapfilling)
S-Adenosyl-L-methionine + Beta-3-hydroxybutyryl-ACPs <=> H+ + 5-Methylthioadenosine + ACP + AI-1 (Vibrio harveyi) (rxn20814; gapfilling)
2 S-Adenosyl-L-methionine + demethylated 7,8-dihydromethanopterin => 2 S-Adenosyl-homocysteine + 7,8-Dihydromethanopterin (rxn20815; gapfilling)
7,8-Dihydromethanopterin + 2 Donor-H2 <=> 2 H+ + H4MPT + 2 Acceptor (rxn20816; gapfilling)
NH3 + H+ + 5-Dehydroquinate => 4 H2O + ABEE (rxn20819; gapfilling)
H2O + ADP ribose 1''-phosphate <=> Phosphate + ADPribose (rxn20820; gapfilling)
H2O + PHOSPHATIDYLINOSITOL-345-TRIPHOSPHATE <=> Phosphate + 1-PHOSPHATIDYL-1D-MYO-INOSITOL-34-BISPH (rxn20821; gapfilling)
ATP + L-seryl-SEC-tRNAs <=> ADP + O-phospho-L-seryl-tRNASecs (rxn20823; gapfilling)
2 H+ + Selenophosphate + O-phospho-L-seryl-tRNASecs <=> PPi + Charged-SEC-tRNAs (rxn20824; gapfilling)
H2O + N-(3-Oxohexanoyl)homoserine lactone <=> 3-Oxohexanoate + 2-Aminobutan-4-olide (rxn20825; gapfilling)
H2O + OOHL <=> 2-Aminobutan-4-olide + 3-oxooctanoate (rxn20826; gapfilling)
2-Oxopropanal + beta-D-Fructose 1,6-bisphosphate <=> Glyceraldehyde3-phosphate + 6-deoxy-5-ketofructose 1-phosphate (rxn20827; gapfilling)
enolaldehyde => 2-Oxopropanal (rxn20828; gapfilling)
H+ + Malonyl-CoA + Lignoceroyl-ACPs <=> CoA + CO2 + 3-oxo-cerotoyl-ACPs (rxn20830; gapfilling)
NADPH + H+ + 3-oxo-cerotoyl-ACPs <=> NADP + R-3-hydroxycerotoyl-ACPs (rxn20831; gapfilling)
R-3-hydroxycerotoyl-ACPs <=> H2O + Trans-D2-hexacos-2-enoyl-ACPs (rxn20832; gapfilling)
NADH + H+ + Trans-D2-hexacos-2-enoyl-ACPs <=> NAD + Cerotoyl-ACPs (rxn20833; gapfilling)
H2O + GTP => PPi + Formate + H+ + 7,8-dihydroneopterin 2',3'-cyclic phosphate (rxn20834; gapfilling)

These steps belong to the pathway Other reactions. (part 20 of 37)